MNXR96398: Fatty acid biosynthesis (n-C18:1)

Reaction: 7 CO2 (MNXM13) + 15 NADP(+) (MNXM5) + 7 acyl carrier protein + Cis-octadec-11-enoyl-[acyl-carrier protein] (n-C18:1) (MNXM89950) + 8 H2O (WATER) = acetoacetyl-[acp] (MNXM727386) + 7 carboxyacetyl-[acyl-carrier protein] (MNXM731937) + 15 NADPH (MNXM738702)
Not balanced or not checked.

The same reaction in each source database:
- BiGG C181SN (Fatty acid biosynthesis (n-C18:1)): 7 Acyl carrier protein + 7 CO2 CO2 + 8 H2O H2O + 15 Nicotinamide adenine dinucleotide phosphate + Cis-octadec-11-enoyl-[acyl-carrier protein] (n-C18:1) = Acetoacetyl-ACP + 22 H+ + 7 Malonyl-[acyl-carrier protein] + 15 Nicotinamide adenine dinucleotide phosphate - reduced
